salvianolic acid
Homo sapiens, Comparative Toxicogenomics Database, MeSH C568740

Salvianolic acid results in increased expression of protein:
- SIRT1 (PMID 23993977)

Interactions in context:
- salvianolic acid inhibits the reaction [Glucose results in increased expression of BAX protein] (PMID 30431688)
- salvianolic acid inhibits the reaction [Glucose results in decreased expression of BCL2 protein] (PMID 30431688)
- salvianolic acid inhibits the reaction [Glucose results in increased cleavage of CASP3 protein] (PMID 30431688)
- salvianolic acid inhibits the reaction [Glucose results in increased cleavage of CASP9 protein] (PMID 30431688)
- [salvianolic acid co-treated with Glucose] inhibits the reaction [6-chloro-2,3,4,9-tetrahydro-1H-carbazole-1-carboxamide results in decreased phosphorylation of NOS3 protein] (PMID 30431688)
- salvianolic acid inhibits the reaction [Glucose results in decreased phosphorylation of NOS3 protein] (PMID 30431688)
- salvianolic acid inhibits the reaction [Glucose results in decreased expression of SIRT1 protein] (PMID 30431688)

Effects on cell and tissue processes:
- salvianolic acid inhibits the reaction [Glucose promotes the reaction [6-chloro-2,3,4,9-tetrahydro-1H-carbazole-1-carboxamide results in increased apoptotic process]], in Human Umbilical Vein Endothelial Cells (PMID 30431688)
- salvianolic acid inhibits the reaction [Glucose results in increased apoptotic process], in Human Umbilical Vein Endothelial Cells (PMID 30431688)
- salvianolic acid inhibits the reaction [Glucose results in decreased nitric oxide biosynthetic process], in Human Umbilical Vein Endothelial Cells (PMID 30431688)
- salvianolic acid inhibits the reaction [[6-chloro-2,3,4,9-tetrahydro-1H-carbazole-1-carboxamide co-treated with Glucose] results in increased reactive oxygen species biosynthetic process], in Human Umbilical Vein Endothelial Cells, Intracellular Space (PMID 30431688)
- salvianolic acid inhibits the reaction [Glucose results in increased reactive oxygen species biosynthetic process], in Human Umbilical Vein Endothelial Cells, Intracellular Space (PMID 30431688)
